MNXR181776: aldehyde dehydrogenase [NAD(P)+]

Reaction: NADH + (8E,10E,12Z)-octadecatrienoic acid = cis-9-octadecenal + NAD(+) + H2O
Not balanced or not checked.
Compounds:
- NADH (MNXM10; chebi:57945), C21H27N7O14P2, charge -2, SMILES NC(=O)C1=CN([C@@H]2O[C@H](COP(=O)([O-])OP(=O)([O-])OC[C@H]3O[C@@H](N4C=NC5=C4N=CN=C5N)[C@H](O)[C@@H]3O)[C@@H](O)[C@H]2O)C=CC1
- (8E,10E,12Z)-octadecatrienoic acid (MNXM16502; chebi:86148), C18H30O2, charge 0, SMILES CCCCC/C=C\C=C\C=C\CCCCCCC(=O)O
- cis-9-octadecenal (MNXM737572; metacycM:CPD-12667), C18H34O, charge 0, SMILES CCCCCCCC/C=C\CCCCCCCC=O
- NAD(+) (MNXM8; chebi:57540), C21H26N7O14P2, charge -1, SMILES NC(=O)C1=CC=C[N+]([C@@H]2O[C@H](COP(=O)([O-])OP(=O)([O-])OC[C@H]3O[C@@H](N4C=NC5=C4N=CN=C5N)[C@H](O)[C@@H]3O)[C@@H](O)[C@H]2O)=C1
- H2O (WATER; mnx:WATER), H2O, charge 0, SMILES [H]O[H]
EC numbers: 1.2.1.5 (aldehyde dehydrogenase [NAD(P)(+)])

The same reaction in each source database:
- ModelSEED rxn36459 (aldehyde dehydrogenase [NAD(P)+]; ALDEHYDE-DEHYDROGENASE-NADORNOP+-RXN.c.metaexp.CPD-12667_CPD-8228_NAD_NADH; ALDH; aldehyde:NAD(P)+ oxidoreductase): H2O + NAD + 9-octadecenal = NADH + 6 H+ + calendate
